Pathway figure: Mtb metabolism for survival and antibiotic defense in host cells
Paper: Understanding Metabolic Regulation Between Host and Pathogens: New Opportunities for the Development of Improved Therapeutic Strategies Against Mycobacterium tuberculosis Infection. Ji-Hae Park, et al. Front Cell Infect Microbiol. 2021;11:635335. PMC8007978, F3

Caption: Mtb metabolism for survival and antibiotic defense in host cells. The Mtb survival strategy using host metabolism is shown as a red line. Mtb preferentially utilizes host pyruvate for intracellular proliferation. Similarly, lactate produced by glycolysis in the host is used for pathogens. Mtb Rv2498c decomposes itaconate to produce AcCoA and pyruvate, and leucine decomposes to produce AcCoA and acetoacetate, which are used as a nutrient source for Mtb. Lipid bodies in macrophages mainly consist of triacylglycerol (TAG) and cholesterol esters (CE) and can be a source of nutrients and components for Mtb. Inhibition of Mtb growth is shown as a blue line. Itaconate, a macrophage metabolite produced during the inflammatory response of Mtb-infected hosts, inhibits bacterial isocitrate lyse (ICL), a key enzyme in the glyoxylate cycle of mycobacteria. Antibiotic-resistant bacteria inhibit metabolism in antiseptic antibiotic treatment, but antibiotic susceptibility can be improved by using metabolic adjuvants to activate central carbon metabolism. Antibiotic resistance from altered Mtb metabolism and metabolism-related genes are shown as purple lines. Mutations in the glpk coding sequence reduce antibiotic efficacy and contribute to a drug-tolerant phenotype. PrpR mutations alter propionyl-CoA metabolism, resulting in attenuated antibiotic efficacy and induced multiple drug resistance. The Mtb killing effect is enhanced by an enzyme encoded with Ppt hydrolase (pptH) that hydrolyzes phosphopantetheinyl transferase (PptT) present in the CoA pathway. However, rv2795c loss-of-function mutations in Mtb confer resistance to antibiotics.
